Organism: Escherichia coli K-12 MG1655
Source: EcoCyc 27.1

Reactions in order:
1. succinate [in] + L-aspartate [out] <=> L-aspartate [in] + succinate [out] (location: inner membrane (sensu Gram-negative Bacteria))
   enzyme: L-aspartate:succinate antiporter, encoded by dcuB (b4123); evidence: experimental, PMID 7961398
   enzyme: succinate:L-aspartate antiport, encoded by dcuA (b4138); evidence: experimental, PMID 7961398
2. L-aspartate <=> ammonium + fumarate (EC 4.3.1.1)
   enzyme: aspartate ammonia-lyase, encoded by aspA (b4139); cofactors: Mg2+; activated by nitrogen regulatory protein PII-1, L-aspartate, 2-methylaspartate, D-aspartate; inhibited by diethylpyrocarbonate, (R)-malate (competitive), O-phospho-D-serine (competitive), 5,5'-dithio-bis-2-nitrobenzoate, p-hydroxymercuribenzoate, S-2,3-dicarboxyaziridine, 2-amino-3-phosphonopropanoate (competitive), L-aspartate-semialdehyde, 1-propanol, diphosphate, EDTA, citrate; Km hydroxylamine 5000 µM, fumarate 2000 µM, L-aspartate 1800 µM, L-aspartate 4300 µM, L-aspartate 2100 µM, L-aspartate 1000 µM, L-aspartate 1200 µM, ammonium 20000 µM; kcat fumarate 137.2 /s, L-aspartate 145 /s, L-aspartate 0.676667 /s, L-aspartate 183 /s; evidence: experimental, PMID 1106792, 15193, 10995, 13846, 328054, 363374, 339956, 39611, 6755439, 6357281, 3900976, 3289541, 3142474, 2184840, 8119980, 8958105, 5000448, 4914076, 792395, 4888774, 6088667, 3324966, 8047016, 8049238, 7893648, 9169023, 9230046, 9299522, 15857789, 33012071. Note: The enzyme was initially characterized using E. coli B [PMID 13722004, 5000448, 3893216, 3516219, 2853974, 1897995, 8958076], E. coli W [PMID 4584395, 1021, 240429, 773371, 7011387, 7028124, 7041905, 6396297, 3003513, 3900058, 3910645, 2043125, 9928150, 11006127], and other strains [PMID 13903704, 4208512, 373809, 37496, 16345865, 3050975, 1476390, 8476416]. The amino acid sequences of AspA from E. coli B and E. coli W appear to be 100% identical to that of AspA from E. coli K-12.   Amination of fumarate is activated by the presence of L-aspartate [PMID 8113229]. Only the L-aspartate deamination activity of AspA is stimulated by interaction with the nitrogen regulator GlnB in the presence of ATP and 2-oxoglutarate; the fumarate amination activity of AspA is unaffected [PMID 33012071].
3. ammonium + L-glutamate + ATP => H+ + L-glutamine + ADP + phosphate (EC 6.3.1.2)
   enzyme: glutamine synthetase, encoded by glnA (b3870); cofactors: Mn2+; inhibited by AMP, D,L-α-methylphosphinothricin (competitive), carbamoyl phosphate, 2-amino-4-[(phosphonomethyl)hydroxy-phosphinyl]butanoate, D,L-cyclohexanephosphinothricin (competitive), D,L- γ-hydroxyphosphinothricin (competitive), L-alanine (competitive), L-serine, glycine, L-tryptophan, CTP, γ-methylphosphinothricin (competitive), D-glucosamine-6-phosphate, L-methionine-D,L-sulphoximine (competitive), L-phophinothricin (competitive), L-histidine; Km ammonium 100 µM, ATP 0.6 µM, L-glutamate 50 µM, ATP 200 µM, L-glutamate 3300 µM, L-glutamate 70 µM, ATP 1.5 µM; kcat L-glutamate 2 /s, ATP 36 /s; evidence: experimental, PMID 1967948, 4860919, 6102984. Note: Although this reaction can be reconstituted with either Mg2+ or Mn2+, the presence of the manganese ion in the actual protein suggests that Mn2+ is the in vivo cofactor [PMID 8153, 4860919, 28753, 27502, 27503, 6145412, 235974]. The pH optimum differs depending on the adenylylation state of the enzyme, shifting from pH 8 to pH 6.5 with increasing adenylylation [PMID 15996098].  The reverse reaction can be carried out only by unadenylated GlnA, and proceeds at 2% of the rate of the forward reaction [PMID 6107298].  Glutamine synthetase is effectively unable to use R-glutamate instead of L-glutamate, unlike many archaeal glutamine synthetases [PMID 11571143].

Genes (4): dcuB, dcuA, aspA, glnA

This is the pathway L-aspartate degradation III (anaerobic)

Identifier: PWY-8294
Pathway class: Aspartate Degradation
Linked pathways: fumarate -> NADH to fumarate electron transfer; L-glutamine -> ammonia assimilation cycle III
Evidence: experimental
References: PMID 33754467

Summary:
Under anaerobic growth conditions L-aspartate can be used as both a substrate for nitrogen assimilation and for growth by fumarate respiration [PMID 33754467]. L-aspartate is transported into the cell by the C4-dicarboxylate transporters DcuA and DcuB mediating an L-aspartate:succinate exchange reaction [PMID 7961398, 33754467]. L-aspartate is then metabolized by aspA-encoded aspartase to produce ammonium and fumarate; ammonium is further metabolized by glutamine synthetase and the GOGAT pathway to produce L-glutamine and L-glutamate, while fumarate functions as the terminal electron acceptor in anaerobic electron transport chains (see [PMID 6387427, 9230919]).

In this manner L-aspartate is able to satisfy all the major cellular requirements for nitrogen and to support growth by anaerobic fumarate respiration. Unlike the parental wild-type strain, ΔaspA single mutants and ΔdcuAΔdcuB double mutants are unable to grow anaerobically in minimal medium with L-asparate + glycerol [PMID 33754467]. The capacity for L-aspartate metabolism is important for the fitness of Escherichia coli in the mammalian intestine [PMID 33754467] (see also [PMID 34978458]).

This pathway also functions during aerobic growth when L-aspartate is used as a substrate for nitrogen assimilation (see L-aspartate degradation II (aerobic)).
